EC 2.7.3.3: arginine kinase (BRENDA) (part 11 of 11)
Reaction: ATP + L-arginine = ADP + Nomega-phospho-L-arginine

Application:
- analysis (evaluation of a region of the nuclear gene that encodes arginine kinase for phylogenetic analysis of the Brachyura); Cancer irroratus, Cancer jordani, Metacarcinus magister, Cancer productus, Pugettia producta, Microphrys bicornutus, Mithraculus forceps, Mithraculus sculptus, Loxorhynchus crispatus, Scyra acutifrons, Pitho lherminieri, Arenaeus cribrarius, Callinectes sapidus, Carcinus maenas, Portunus sp., Eriphia gonagra, Menippe adina, Menippe mercenaria, Eurypanopeus abbreviatus, Eurytium limosum, Panopeus obesus, Pachygrapsus crassipes, Pachygrapsus gracilis, Pachygrapsus marmoratus, Aratus pisonii, Armases cinereum, Sesarma reticulatum, Neohelice granulata, Eriocheir sinensis, Hemigrapsus oregonensis, Minuca longisignalis, Minuca minax, Leptuca pugilator, Fabia subquadrata, Oedignathus inermis, Lepidophthalmus louisianensis, Cancer antennarius [Mahon 2008]
- diagnostics (development of IgG-ELISA based on antiserum prepared against the recombinant arginine kinase of Toxocara canis. The recombinant-arginine kinase based IgG-ELISA could be applied for immunodiagnosis of human toxocariasis); Toxocara canis [Sawada 2008]
- drug development (the enzyme could be a useful chemotherapeutic target for the control of cockroach proliferation); Periplaneta americana [Brown 2004b]
- medicine (arginine kinase is a possible chemotherapy target for Chagas disease); Trypanosoma cruzi [Pereira 2000]
- medicine (the enzyme HcAK is a potential vaccine candidate because of the strong antigenicity of invertebrate phosphagens and kinases and presence in metabolically active parts of the worm); Haemonchus contortus [Umair 2013]
- medicine (the enzyme TcAK is a potential vaccine candidate because of the strong antigenicity of invertebrate phosphagens and kinases and presence in metabolically active parts of the worm); Teladorsagia circumcincta [Umair 2013]
- medicine (the enzyme is a possible target for chemotherapy); Trypanosoma brucei, Trypanosoma cruzi [Pereira 2002]
- medicine (the recombinant enzyme may be used to identify a group of polysensitized indoor allergic patients and for immunotheraphy of theses individuals); Plodia interpunctella [Binder 2001]
- medicine (this enzyme as a possible novel chemotherapy target for VLM syndrome in humans); Toxocara canis [Wickramasinghe 2007]

Names used:
- AK-1; Macrobrachium rosenbergii [Arockiaraj 2011]
- AK1; Sabellastarte spectabilis, Tetrahymena pyriformis, Neocaridina denticulata, Trypanosoma brucei [Uda 2007, Michibata 2014, Suzuki 2014, Ooi 2015]
- AK1 (isoform); Ctenocephalides felis, Sabellastarte spectabilis [Werr 2009, Uda 2010]
- AK2; Sabellastarte spectabilis, Tetrahymena pyriformis, Neocaridina denticulata [Uda 2007, Michibata 2014, Suzuki 2014]
- AK2 (isoform); Ctenocephalides felis, Sabellastarte spectabilis [Werr 2009, Uda 2010]
- AK3; Paramecium tetraurelia [Yano 2018]
- AK: L-arginine phosphotransferase; Locusta migratoria [Wu 2009]
- arginine kinase 1; Sabellastarte spectabilis [Uda 2007]
- arginine kinase 2; Sabellastarte spectabilis, Macrobrachium nipponense [Uda 2007, Huang 2020]
- arginine kinase-1; Macrobrachium rosenbergii [Arockiaraj 2011]
- ArgK; Penaeus monodon, Penaeus vannamei, Pandalus borealis, Pleoticus muelleri, Penaeus indicus, Penaeus merguiensis, Penaeus notialis [Ortea 2009]
- ARGK-2; Caenorhabditis elegans [Fraga 2015]
- ark; Myxococcus xanthus [Bragg 2012]
- ATP: arginine N-phosphotransferase; Apostichopus japonicus, Penaeus vannamei [Zhang 2006b, Yao 2009]
- ATP: arginine phosphotransferase; Penaeus chinensis [Sheng 2009]
- ATP: L-arginine phosphototransferase; Penaeus chinensis [Li 2012]
- ATP: L-arginine phosphotransferase; Penaeus chinensis, Metapenaeus ensis, Apostichopus japonicus, Bombyx mori, Locusta migratoria manilensis, Limulus polyphemus, Euphausia superba [Liu 2006, Tang 2006, Wang 2009, Wu 2011, Kang 2011, Wu 2012, Li 2013, Wang 2013a, Si 2014]
- ATP:arginine N-phosphotransferase; Apostichopus japonicus [Zhang 2006a]
- ATP:arginine phosphotransferase; Phytomonas sp. [Canepa 2011]
- ATP:L-arginine N-phosphotransferase; Locusta migratoria manilensis, Ctenocephalides felis [Li 2006, Werr 2009]
- ATP:L-arginine omega-N-phosphotransferase; Lucilia cuprina [Ilg 2012]
- ATP:L-arginine phosphotransferase; Locusta migratoria manilensis, Amphioctopus fangsiao, Scylla serrata [Wu 2007a, Xia 2007, Shen 2012, Shen 2011]
- ESAK; Euphausia superba [Si 2014, Fang 2014]
- F32B5.1; Caenorhabditis elegans [Fraga 2015]
- F44G3.2; Caenorhabditis elegans [Fraga 2015]
- F46H5.3; Caenorhabditis elegans [Fraga 2015]
- McsB; Bacillus subtilis [Fuhrmann 2009]
- MnAK2; Macrobrachium nipponense [Huang 2020]
- MXAN2252 protein; Myxococcus xanthus [Bragg 2012]
- PyAK1; Mizuhopecten yessoensis [Yang 2020]
- PyAK2; Mizuhopecten yessoensis [Yang 2020]
- PyAK3; Mizuhopecten yessoensis [Yang 2020]
- PyAK4; Mizuhopecten yessoensis [Yang 2020]
- Tb09.160.4560; Trypanosoma brucei brucei [Voncken 2013]
- Tb927.9.6170; Trypanosoma brucei [Ooi 2015]
- TbAK2; Trypanosoma brucei brucei [Voncken 2013]
- TbAK3; Trypanosoma brucei brucei [Voncken 2013]
- TcAK; Trypanosoma cruzi [Fernandez 2007]
- TcAK1; Tribolium castaneum [Zhang 2020]
- TcAK2; Tribolium castaneum [Zhang 2020]
- W10C8.5; Caenorhabditis elegans [Fraga 2015]
- ZC434.8; Caenorhabditis elegans [Fraga 2015]

Organism:
- Panulirus longipes [Smith 1969]
- Sagmariasus verreauxi [Uhr 1966]

References:
[Smith 1969] Smith, E.; Morrison, J.F. Kinetic studies on the arginine kinase reaction (1969), J. Biol. Chem., 244, 4224-4234.
[Uhr 1966] Uhr, M.L.; Marcus, F.; Morrison, J.F. Studies on adenosine triphosphate: arginine phosphotransferase. Purification and reaction mechanism (1966), J. Biol. Chem., 241, 5428-5435.
[Pereira 2002] Pereira, C.A.; Alonso, G.D.; Torres, H.N.; Flawia, M.M. Arginine kinase: a common feature for management of energy reserves in African and American flagellated trypanosomatids (2002), J. Eukaryot. Microbiol., 49, 82-85.
[Binder 2001] Binder, M.; Mahler, V.; Hayek, B.; Sperr, W.R.; Scholler, M.; Prozell, S.; Wiedermann, G.; Valent, P.; Valenta, R.; Duchene, M. Molecular and immunological characterization of arginine kinase from the Indianmeal moth, Plodia interpunctella, a novel cross-reactive invertebrate pan-allergen (2001), J. Immunol., 167, 5470-5477.
[Pereira 2000] Pereira, C.A.; Alonso, G.D.; Paveto, M.C.; Iribarren, A.; Cabanas, M.L.; Torres, H.N.; Flawia, M.M. Trypanosoma cruzi arginine kinase characterization and cloning. A novel energetic pathway in protozoan parasites (2000), J. Biol. Chem., 275, 1495-1501.
[Brown 2004b] Brown, A.E.; Grossman, S.H. The mechanism and modes of inhibition of arginine kinase from the cockroach (Periplaneta americana) (2004), Arch. Insect Biochem. Physiol., 57, 166-177.
[Zhang 2006a] Zhang, J.W.; Guo, Q.; Zhao, T.J.; Liu, T.T.; Wang, X.C. Two fused proteins combining Stichopus japonicus arginine kinase and rabbit muscle creatine kinase (2006), Biochemistry (Moscow), 71, 983-988.
[Wu 2007a] Wu, Q.Y.; Li, F.; Zhu, W.J.; Wang, X.Y. Cloning, expression, purification, and characterization of arginine kinase from Locusta migratoria manilensis (2007), Comp. Biochem. Physiol. B Biochem. Mol. Biol., 148, 355-362.
[Wickramasinghe 2007] Wickramasinghe, S.; Uda, K.; Nagataki, M.; Yatawara, L.; Rajapakse, R.P.; Watanabe, Y.; Suzuki, T.; Agatsuma, T. Toxocara canis: molecular cloning, characterization, expression and comparison of the kinetics of cDNA-derived arginine kinase (2007), Exp. Parasitol., 117, 124-132.
[Zhang 2006b] Zhang, J.W.; Zhao, T.J.; Wang, S.L.; Guo, Q.; Liu, T.T.; Zhao, F.; Wang, X.C. The roles of C-terminal loop residues of dimeric arginine kinase from sea cucumber Stichopus japonicus in catalysis, specificity and structure (2006), Int. J. Biol. Macromol., 38, 203-210.
[Liu 2006] Liu, W.Q.; Rao, X.M.; Yu, Z.H. Alkaline unfolding and salt-induced folding of arginine kinase from shrimp Feneropenaeus chinensis under high pH conditions (2006), Int. J. Biol. Macromol., 38, 211-215.
[Tang 2006] Tang, H.M.; Yang, Y.Y.; Zhang, S.F. Effects of aspartic acid and potassium chloride on arginine kinase from shrimp (2006), Int. J. Biol. Macromol., 40, 15-21.
[Xia 2007] Xia, Y.; Park, Y.D.; Mu, H.; Zhou, H.M.; Wang, X.Y.; Meng, F.G. The protective effects of osmolytes on arginine kinase unfolding and aggregation (2007), Int. J. Biol. Macromol., 40, 437-443.
[Uda 2007] Uda, K.; Suzuki, T. A novel arginine kinase with substrate specificity towards D-arginine (2007), Protein J., 26, 281-291.
[Li 2006] Li, M.; Wang, X.Y.; Bai, J.G. Purification and characterization of arginine kinase from locust (2006), Protein Pept. Lett., 13, 405-410.
[Fernandez 2007] Fernandez, P.; Haouz, A.; Pereira, C.A.; Aguilar, C.; Alzari, P.M. The crystal structure of Trypanosoma cruzi arginine kinase (2007), Proteins Struct. Funct. Bioinform., 69, 209-212.
[Sawada 2008] Sawada, N.; Salomone, S.; Kim, H.H.; Kwiatkowski, D.J.; Liao, J.K. Regulation of endothelial nitric oxide synthase and postnatal angiogenesis by Rac1 (2008), Circ. Res., 103, 360-368.
[Mahon 2008] Mahon, B.C.; Neigel, J.E. Utility of arginine kinase for resolution of phylogenetic relationships among Brachyuran genera and families (2008), Mol. Phylogenet. Evol., 48, 718-727.
[Wang 2009] Wang, J.S.; Zheng, Z.L.; Lei, J.; Pan, J.C.; Zou, G.L. Cloning, expression, characterization and phylogenetic analysis of arginine kinase from greasyback shrimp (Metapenaeus ensis) (2009), Comp. Biochem. Physiol. B, 153, 268-274.
[Yao 2009] Yao, C.L.; Ji, P.F.; Kong, P.; Wang, Z.Y.; Xiang, J.H. Arginine kinase from Litopenaeus vannamei: cloning, expression and catalytic properties (2009), Fish Shellfish Immunol., 26, 553-558.
[Werr 2009] Werr, M.; Cramer, J.; Ilg, T. Identification and characterization of two arginine kinases from the parasitic insect Ctenocephalides felis (2009), Insect Biochem. Mol. Biol., 39, 634-645.
[Wu 2009] Wu, X.Q.; Zhu, W.J.; Lue, Z.R.; Xia, Y.; Yang, J.M.; Zou, F.; Wang, X.Y. The effect of rutin on arginine kinase: inhibition kinetics and thermodynamics merging with docking simulation (2009), Int. J. Biol. Macromol., 44, 149-155.
[Sheng 2009] Sheng, Q.; Lu, Z.R.; Mu, H.; Zou, H.C.; Zou, F.; Yao, S.J. The effect of Ag+ on arginine kinase: inhibition kinetics (2009), J. Biomol. Struct. Dyn., 27, 59-64.
[Ortea 2009] Ortea, I.; Canas, B.; Gallardo, J.M. Mass spectrometry characterization of species-specific peptides from arginine kinase for the identification of commercially relevant shrimp species (2009), J. Proteome Res., 8, 5356-5362.
[Fuhrmann 2009] Fuhrmann, J.; Schmidt, A.; Spiess, S.; Lehner, A.; Turgay, K.; Mechtler, K.; Charpentier, E.; Clausen, T. McsB is a protein arginine kinase that phosphorylates and inhibits the heat-shock regulator CtsR (2009), Science, 324, 1323-1327.
[Wu 2011] Wu, Q.Y.; Li, F.; Wang, X.Y.; Chen, Z.J. Impact of inter-subunit interactions on the dimeric arginine kinase activity and structural stability (2011), Arch. Biochem. Biophys., 512, 61-68.
[Kang 2011] Kang, L.; Shi, H.; Liu, X.; Zhang, C.; Yao, Q.; Wang, Y.; Chang, C.; Shi, J.; Cao, J.; Kong, J.; Chen, K. Arginine kinase is highly expressed in a resistant strain of silkworm (Bombyx mori, Lepidoptera): Implication of its role in resistance to Bombyx mori nucleopolyhedrovirus (2011), Comp. Biochem. Physiol. B, 158, 230-234.
[Canepa 2011] Canepa, G.E.; Carrillo, C.; Miranda, M.R.; Saye, M.; Pereira, C.A. Arginine kinase in Phytomonas, a trypanosomatid parasite of plants (2011), Comp. Biochem. Physiol. B, 160, 40-43.
[Arockiaraj 2011] Arockiaraj, J.; Vanaraja, P.; Easwvaran, S.; Singh, A.; Alinejaid, T.; Othman, R.Y.; Bhassu, S. Gene profiling and characterization of arginine kinase-1 (MrAK-1) from freshwater giant prawn (Macrobrachium rosenbergii) (2011), Fish Shellfish Immunol., 31, 81-89.
[Wu 2012] Wu, Q.Y.; Li, F.; Wang, X.Y.; Xu, K.L. Evidence that the amino acid residue Ile121 is involved in arginine kinase activity and structural stability (2012), Int. J. Biol. Macromol., 51, 369-377.
[Li 2013] Li, F.; Wu, Q.Y.; Wang, X.Y. The amino acid residue L113 is involved in arginine kinase activity and structural stability (2013), Int. J. Biol. Macromol., 52, 198-205.
[Wang 2013a] Wang, W.D.; Wang, J.S.; Shi, Y.L.; Zhang, X.C.; Pan, J.C.; Zou, G.L. Mutation of residue arginine 330 of arginine kinase results in the generation of the oxidized form more susceptible (2013), Int. J. Biol. Macromol., 54, 238-243.
[Shen 2012] Shen, H.W.; Cao, M.J.; Cai, Q.F.; Ruan, M.M.; Mao, H.Y.; Su, W.J.; Liu, G.M. Purification, cloning, and immunological characterization of arginine kinase, a novel allergen of Octopus fangsiao (2012), J. Agric. Food Chem., 60, 2190-2199.
[Bragg 2012] Bragg, J.; Rajkovic, A.; Anderson, C.; Curtis, R.; Van Houten, J.; Begres, B.; Naples, C.; Snider, M.; Fraga, D.; Singer, M. Identification and characterization of a putative arginine kinase homolog from Myxococcus xanthus required for fruiting body formation and cell differentiation (2012), J. Bacteriol., 194, 2668-2676.
[Uda 2010] Uda, K.; Matumoto, A.; Suzuki, T. Identification of the key amino acid residues in Sabellastarte arginine kinase for distinguishing chiral guanidino substrates (d- and l-arginine) (2010), J. Mol. Catal. B, 64, 75-80.
[Shen 2011] Shen, Y.; Cao, M.J.; Cai, Q.F.; Su, W.J.; Yu, H.L.; Ruan, W.W.; Liu, G.M. Purification, cloning, expression and immunological analysis of Scylla serrata arginine kinase, the crab allergen (2011), J. Sci. Food Agric., 91, 1326-1335.
[Ilg 2012] Ilg, T.; Werr, M. Arginine kinase of the sheep blowfly Lucilia cuprina: Gene identification and characterization of the native and recombinant enzyme (2012), Pestic. Biochem. Physiol., 102, 115-123.
[Li 2012] Li, H.L.; Zhou, S.M.; Park, D.; Jeong, H.O.; Chung, H.Y.; Yang, J.M.; Meng, F.G.; Hu, W.J. Deceleration of arginine kinase refolding by induced helical structures (2012), Protein J., 31, 267-274.
[Michibata 2014] Michibata, J.; Okazaki, N.; Motomura, S.; Uda, K.; Fujiwara, S.; Suzuki, T. Two arginine kinases of Tetrahymena pyriformis: characterization and localization (2014), Comp. Biochem. Physiol. B, 171, 34-41.
[Fraga 2015] Fraga, D.; Aryal, M.; Hall, J.E.; Rae, E.; Snider, M. Characterization of the arginine kinase isoforms in Caenorhabditis elegans (2015), Comp. Biochem. Physiol. B, 187, 85-101.
[Umair 2013] Umair, S.; Knight, J.S.; Bland, R.J.; Simpson, H.V. Molecular and biochemical characterisation of arginine kinases in Haemonchus contortus and Teladorsagia circumcincta (2013), Exp. Parasitol., 134, 362-367.
[Si 2014] Si, Y.X.; Song, J.J.; Fang, N.Y.; Wang, W.; Wang, Z.J.; Yang, J.M.; Qian, G.Y.; Yin, S.J.; Park, Y.D. Purification, characterization, and unfolding studies of arginine kinase from Antarctic krill (2014), Int. J. Biol. Macromol., 67, 426-432.
[Suzuki 2014] Suzuki, T.; Kanou, Y. Two distinct arginine kinases in Neocaridina denticulate: psychrophilic and mesophilic enzymes (2014), Int. J. Biol. Macromol., 67, 433-438.
[Ooi 2015] Ooi, C.P.; Rotureau, B.; Gribaldo, S.; Georgikou, C.; Julkowska, D.; Blisnick, T.; Perrot, S.; Subota, I.; Bastin, P. The flagellar arginine kinase in Trypanosoma brucei is important for infection in tsetse flies (2015), PLoS ONE, 10, e0133676.
[Voncken 2013] Voncken, F.; Gao, F.; Wadforth, C.; Harley, M.; Colasante, C. The phosphoarginine energy-buffering system of Trypanosoma brucei involves multiple arginine kinase isoforms with different subcellular locations (2013), PLoS ONE, 8, e65908.
[Fang 2014] Fang, N.; Lee, J.; Yin, S.; Wang, W.; Wang, Z.; Yang, J.; Qian, G.; Si, Y.; Park, Y. Effects of osmolytes on arginine kinase from Euphausia superba: A study on thermal denaturation and aggregation (2014), Process Biochem., 49, 936-947.
[Yang 2020] Yang, Z.; Huang, X.; Liao, H.; Zhang, Z.; Sun, F.; Kou, S.; Bao, Z. Structure and functional analysis reveal an important regulated role of arginine kinase in Patinopecten yessoensis under low pH stress (2020), Aquat. Toxicol., 222, 105452 .
[Zhang 2020] Zhang, N.; Jiang, H.; Meng, X.; Qian, K.; Liu, Y.; Song, Q.; Stanley, D.; Wu, J.; Park, Y.; Wang, J. Broad-complex transcription factor mediates opposing hormonal regulation of two phylogenetically distant arginine kinase genes in Tribolium castaneum (2020), Commun. Biol., 3, 631 .
[Huang 2020] Huang, Y.; Wu, D.; Li, Y.; Chen, Q.; Zhao, Y. Characterization and expression of arginine kinase 2 from Macrobrachium nipponense in response to salinity stress (2020), Dev. Comp. Immunol., 113, 103804 .
[Yano 2018] Yano, D.; Suzuki, T. Kinetic analyses of the substrate inhibition of Paramecium arginine kinase (2018), Protein J., 37, 581-588 .